MNXR118256: linalyl vicianosidase

Reaction: linalyl beta-vicianoside (MNXM13747) + H2O (WATER) = linalool (MNXM1483) + vicianose (MNXM4870)
Mass and charge balanced.
Compounds:
- linalyl beta-vicianoside (MNXM13747; metacycM:CPD-14742), C21H36O10, charge 0, SMILES C=CC(C)(CCC=C(C)C)O[C@@H]1O[C@H](CO[C@@H]2OC[C@H](O)[C@H](O)[C@H]2O)[C@@H](O)[C@H](O)[C@H]1O
- H2O (WATER; mnx:WATER), H2O, charge 0, SMILES [H]O[H]
- linalool (MNXM1483; chebi:17580), C10H18O, charge 0, SMILES C=CC(C)(O)CCC=C(C)C
- vicianose (MNXM4870; chebi:16177), C11H20O10, charge 0, SMILES OC1O[C@H](CO[C@@H]2OC[C@H](O)[C@H](O)[C@H]2O)[C@@H](O)[C@H](O)[C@H]1O
EC numbers: 3.2.1.149 (beta-primeverosidase)

The same reaction in each source database:
- MetaCyc RXN-13701 (linalyl vicianosidase): linalyl beta-vicianoside + H2O => (RS)-linalool + vicianose
- ModelSEED rxn46870 (linalyl vicianosidase): H2O + linalyl 6-O-alpha-L-arabinopyranosyl- beta-D-glucopyranoside = Vicianose + Linalools
